Tead3 (MGI:MGI:109241)
GO-CAM causal activity model. Organism: Mus musculus.

Annotated activities:
- Tead3 has DNA binding [PMID 9502435]
- Tead3 acts causally upstream of or within positive regulation of transcription by RNA polymerase II [PMID 9502435]
- Tead3 acts causally upstream of or within positive regulation of stem cell population maintenance [PMID 20516196]
Other statements:
- Tead3 (part of transcription regulator complex) [PMID 16207754]